Organism: Homo sapiens

Complexes listed under this subunit:
[this subunit] x6 [PDB; PDB:6ys4]
HT_DM_Cluster168: TMEM35A, [this subunit], CPAP [Compleat; PMID 22036573]
CPAP-STIL complex: STIL, [this subunit], CPAP [ComplexPortal; PMID 14755292, 24052813]

Subunit: SASS6